Organism: Homo sapiens

Regulation collected from pathway and interaction resources:
- E2F4 (Transcription factor E2F4) regulates transcription of [this gene product] [HTRIdb; PMID 17531812]

Intercellular roles and location: intracellular, plasma membrane, receptor, transmembrane

Target: SLC17A3
Identifier: O00476
Protein name: Sodium-dependent phosphate transport protein 4